Pathway: thiamine diphosphate biosynthesis
Organism: Shewanella sediminis (strain HAW-EB3)

Class: Cofactor biosynthesis

Member: Phosphomethylpyrimidine synthase, gene thiC (Ssed_2013), UniProt A8FUU9, EC 4.1.99.17
  5-amino-1-(5-phospho-beta-D-ribosyl)imidazole + S-adenosyl-L-methionine = 4-amino-2-methyl-5-(phosphooxymethyl)pyrimidine + CO + 5'-deoxyadenosine + formate + L-methionine + 3 H(+) [RHEA:24840]
  Cofactors: [4Fe-4S] cluster
  Evidence for the pathway: by sequence model
Member: Thiazole synthase, gene thiG (Ssed_2017), UniProt A8FUV3, EC 2.8.1.10
  [ThiS sulfur-carrier protein]-C-terminal-Gly-aminoethanethioate + 2-iminoacetate + 1-deoxy-D-xylulose 5-phosphate = [ThiS sulfur-carrier protein]-C-terminal Gly-Gly + 2-[(2R,5Z)-2-carboxy-4-methylthiazol-5(2H)-ylidene]ethyl phosphate + 2 H2O + H(+) [RHEA:26297]
  Location: Cytoplasm
  Evidence for the pathway: by sequence model
Member: tRNA sulfurtransferase, gene thiI (Ssed_3324), UniProt A8FYK5, EC 2.8.1.4
  [ThiI sulfur-carrier protein]-S-sulfanyl-L-cysteine + a uridine in tRNA + 2 reduced [2Fe-2S]-[ferredoxin] + ATP + H(+) = [ThiI sulfur-carrier protein]-L-cysteine + a 4-thiouridine in tRNA + 2 oxidized [2Fe-2S]-[ferredoxin] + AMP + diphosphate [RHEA:24176]
  [ThiS sulfur-carrier protein]-C-terminal Gly-Gly-AMP + S-sulfanyl-L-cysteinyl-[cysteine desulfurase] + AH2 = [ThiS sulfur-carrier protein]-C-terminal-Gly-aminoethanethioate + L-cysteinyl-[cysteine desulfurase] + A + AMP + 2 H(+) [RHEA:43340]
  Location: Cytoplasm
  Evidence for the pathway: by sequence model
